# cis-4-(8-Hydroxypyren-7-yl)-2-oxobut-3-enoate <=> 10-Oxabenzo[def]chrysen-9-one + Formate
KEGG reaction R09185

[Equation]
cis-4-(8-Hydroxypyren-7-yl)-2-oxobut-3-enoate <=> 10-Oxabenzo[def]chrysen-9-one + Formate

[Compounds]
  Formate (C00058, CH2O2)
  cis-4-(8-Hydroxypyren-7-yl)-2-oxobut-3-enoate (C18272, C20H12O4)
  10-Oxabenzo[def]chrysen-9-one (C18281, C19H10O2)

[Substrate-product pairs]
  Formate / cis-4-(8-Hydroxypyren-7-yl)-2-oxobut-3-enoate (RC01181)
  cis-4-(8-Hydroxypyren-7-yl)-2-oxobut-3-enoate / 10-Oxabenzo[def]chrysen-9-one (RC02095)

[Pathways]
  Polycyclic aromatic hydrocarbon degradation (map00624)
  Microbial metabolism in diverse environments (map01120)

[Enzymes]
  (EC 4.1.3.-)

[Comment]
  cis-4-(8-hydroxypyren-7-yl)-2-oxobut-3-enoate lyase
